Pathway figure: ‘Integrative Physiology 2.0’: integration of systems biology into physiology and its application to cardiovascular homeostasis
Paper: ‘Integrative Physiology 2.0’: integration of systems biology into physiology and its application to cardiovascular homeostasis. Diederik W D Kuster, et al. J Physiol. 2011 Mar 1;589(Pt 5):1037-1045. PMC3060584, Figure 6
Automatic matches of the figure's words to Homo sapiens gene names (unchecked): AMBP, CA1, MARCO

Caption: A, one of the major networks identified by unsupervised analysis of genes differentially expressed in post-MI vs. sham myocardium. Genes in red and green are up- and downregulated after MI, respectively. Genes in white, such as calcineurin, are not changed in expression but represent hubs between a large number of differentially expressed genes. The data show that a number of genes of the β-adrenergic pathway are changed in expression. B, simplified β-adrenergic signalling pathway identified by supervised data analysis, with upregulated genes in red and downregulated genes in green. Colour intensities correspond to the degree of change, with a deeper colour indicating a greater change. PP1 has been depicted with a red outline to indicate that we previously found an increase in PP1 protein level. Data are from Kuster et al. (unpublished).
